# C1z-C5x:N1x-*:C1x+C1y+O1a-C1x+C1y+O5x; O7x-O1a:C7x-*:C1y-C1y
KEGG reaction class RC02840 (atom-type changes at the reaction centre, the different atoms and the matched atoms)

## Substrate-product pairs
- 20-O-Methyl-19-chloroproansamitocin / N-Demethyl-desepoxymaytansinol

## Reactions
- 20-O-Methyl-19-chloroproansamitocin + Carbamoyl phosphate <=> N-Demethyl-desepoxymaytansinol + Orthophosphate (R09853)
